Organism: Salmonella paratyphi A (strain ATCC 9150 / SARB42)

Member: tRNA (guanine-N(7)-)-methyltransferase, gene trmB (SPA2972), UniProt Q5PMK3, EC 2.1.1.33
  guanosine(46) in tRNA + S-adenosyl-L-methionine = N(7)-methylguanosine(46) in tRNA + S-adenosyl-L-homocysteine [RHEA:42708]
  Function: Catalyzes the formation of N(7)-methylguanine at position 46 (m7G46) in tRNA.
  Evidence for the pathway: by sequence model

Pathway: N(7)-methylguanine-tRNA biosynthesis (trna modification) in Salmonella paratyphi A (strain ATCC 9150 / SARB42).
